Automatic matches of the figure's words to Homo sapiens gene names (unchecked): PUM3, CASR, CXADR, PRKAR1A, SPG7, NR1I3, TRIM13, CXADRP1, ACAA1, PSME1

Caption: The PKA-regulatory pathway. Biochemical, genetic and physiological data were used to describe a pathway that regulates PKA during Dictyostelium development. Gene expression data were not considered in the construction of this network. PufA is an RNA-binding protein that sequesters pkaC mRNA and prevents its translation. YakA is a protein kinase that indirectly inhibits PufA activity. PkaC catalytic activity is inhibited by the regulatory subunit PkaR. An extracellular cAMP signal is integrated through various cAMP receptors (Car), which result in the activation of the aggregative adenylyl cyclase AcaA. AcaA activation leads to production of cAMP, which binds PkaR and ends the inhibition of PkaC. Two proteins that contain response regulator domains control PkaR. The adenylyl cyclase AcrA functions after the aggregation stage of development and produces cAMP, and the cAMP-phosphodiesterase RegA degrades intracellular cAMP. These two response regulator proteins are regulated indirectly by histidine kinases (Dhk). The components that function downstream of PkaC are unknown (?). Nodes in the graph represent genes and edges represent regulatory relationships: positive (arrows) and negative (barred lines). Dashed lines indicate indirect interactions. The proteins in black are encoded by genes used in our analysis.
Paper: New components of the Dictyostelium PKA pathway revealed by Bayesian analysis of expression data. Anup Parikh, et al. BMC Bioinformatics. 2010;11:163-163. PMC2873529, F1
Pathway figure: The PKA-regulatory pathway
